MNXR170418: reaction in the MetaNetX namespace

Reaction: reduced [NADPH--hemoprotein reductase] (MNXM1090405) + O2 (MNXM735438) + a 12-hydroxyjasmonyl-L-alpha-amino acid (MNXM742188) = oxidized [NADPH--hemoprotein reductase] (MNXM1090406) + a 12-oxojasmonyl-L-alpha-amino acid (MNXM742201) + 2 H2O (WATER)
Not balanced or not checked.

The same reaction in each source database:
- Rhea 55060: a 12-hydroxyjasmonyl-L-alpha-amino acid + reduced [NADPH--hemoprotein reductase] + O2 = a 12-oxojasmonyl-L-alpha-amino acid + oxidized [NADPH--hemoprotein reductase] + 2 H2O + H(+)
